Lipopolysaccharide biosynthesis in Xanthomonas citri pv. citri (strain 306)

Class: Bacterial outer membrane biogenesis

Member: 2-dehydro-3-deoxyphosphooctonate aldolase, gene kdsA (XAC1717), UniProt Q8PLS2, EC 2.5.1.55
  D-arabinose 5-phosphate + phosphoenolpyruvate + H2O = 3-deoxy-alpha-D-manno-2-octulosonate-8-phosphate + phosphate [RHEA:14053]
  Location: Cytoplasm
  Evidence for the pathway: by sequence model
Member: 3-deoxy-manno-octulosonate cytidylyltransferase, gene kdsB (XAC2089), UniProt Q8PKS3, EC 2.7.7.38
  3-deoxy-alpha-D-manno-oct-2-ulosonate + CTP = CMP-3-deoxy-beta-D-manno-octulosonate + diphosphate [RHEA:23448]
  Location: Cytoplasm
  Evidence for the pathway: by sequence model
